# host glycan degradation locus of Escherichia coli (PUL0410)

Experimentally studied polysaccharide utilization locus (dbCAN-PUL).
Substrate: host glycan
Direction: degradation
Organism: Escherichia coli
Genome: AOMX01000002.1, 934681-941265
Loci: H260_21035-H260_21065
Evidence: RT-qPCR
PMID: 21545489
Paper: Growth temperature regulation of some genes that define the superficial capsular carbohydrate composition of Escherichia coli K92. 21545489, FEMS Microbiol Lett. 2011 Jul;320(2):135-41. doi: 10.1111/j.1574-6968.2011.02300.x. Epub 2011 May 31.

We studied growth temperature as a factor controlling the expression of genes involved in capsular polymers of Escherichia coli K92. These genes are shown to be regulated by growth temperature. Expression levels of genes belonging to the kps cluster, responsible for polysialic acid (PA) biosynthesis, were significantly increased at 37 degrees C compared with at 19 degrees C, being up to 500-fold increased for neuE and neuS genes. Similarly, the genes for the nan operon, responsible for PA catabolism, also reached higher expression levels at 37 degrees C, although with slightly lower values (39-141-fold). In contrast, genes of the cps operon, which are implicated in colanic acid (CA) metabolism, were upregulated when the bacteria were grown at 19 degrees C, albeit to a much lesser extent (around twofold). This different regulation of genes involved in the biosynthesis of polysialic and CAs correlates with the reported maximal production temperatures for the two polymers. The results suggest that the metabolism of PA is predominantly regulated by changes in gene expression, while CA production may be regulated mainly by post-transcriptional processes such as phosphorylation-dephosphorylation reactions.

Genes in order:

H260_21035, 1-1050 (+): hypothetical protein
H260_21040, 1110-1574 (-): hypothetical protein
H260_21045, 1571-2446 (-): signal transduction protein, Glucokinase
H260_21050, 2443-3132 (-): N-acetylmannosamine-6-phosphate 2-epimerase
H260_21055, 3180-4670 (-): transporter, TC 2.A.1.12.1
H260_21060, 4779-5672 (-): N-acetylneuraminate lyase
H260_21065, 5794-6585 (-): transcription factor, GntR,DBD-SUPERFAMILY + 0037767